Protoporphyrin-IX biosynthesis in Halorhodospira halophila (strain DSM 244 / SL1) (Ectothiorhodospira halophila (strain DSM 244 / SL1))

Class: Porphyrin-containing compound metabolism

Sub-pathway: 5-aminolevulinate from L-glutamyl-tRNA(Glu)
Step 1 of 2: Glutamyl-tRNA reductase, gene hemA (Hhal_0993), UniProt A1WVQ7, EC 1.2.1.70
  (S)-4-amino-5-oxopentanoate + tRNA(Glu) + NADP(+) = L-glutamyl-tRNA(Glu) + NADPH + H(+) [RHEA:12344]
  Evidence for the pathway: by sequence model
Step 2 of 2: Glutamate-1-semialdehyde 2,1-aminomutase, gene hemL (Hhal_2011), UniProt A1WYL3, EC 5.4.3.8
  (S)-4-amino-5-oxopentanoate = 5-aminolevulinate [RHEA:14265]
  Cofactors: pyridoxal 5'-phosphate
  Location: Cytoplasm
  Evidence for the pathway: by sequence model

Sub-pathway: coproporphyrinogen-III from 5-aminolevulinate
Step 2 of 4: Porphobilinogen deaminase, gene hemC (Hhal_1025), UniProt A1WVT9, EC 2.5.1.61
  4 porphobilinogen + H2O = hydroxymethylbilane + 4 NH4(+) [RHEA:13185]
  Cofactors: dipyrromethane
  Evidence for the pathway: by sequence model
Step 4 of 4: Uroporphyrinogen decarboxylase, gene hemE (Hhal_1058), UniProt A1WVX2, EC 4.1.1.37
  uroporphyrinogen III + 4 H(+) = coproporphyrinogen III + 4 CO2 [RHEA:19865]
  Location: Cytoplasm
  Function: Catalyzes the decarboxylation of four acetate groups of uroporphyrinogen-III to yield coproporphyrinogen-III.
  Evidence for the pathway: by sequence model
